MNXR103775: RE3021

Reaction: 12,20-dioxoleukotriene B4(1-) + H(+) + H2O = 12-oxo-20-dihydroxy-leukotriene B4
Mass and charge balanced.
Compounds:
- 12,20-dioxoleukotriene B4(1-) (MNXM150182; chebi:133436), C20H27O5, charge -1, SMILES O=CCCCC/C=C\CC(=O)/C=C/C=C/C=C\[C@@H](O)CCCC(=O)[O-]
- H(+) (MNXM1; mnx:PROTON), H, charge 1, SMILES [H+]
- H2O (WATER; mnx:WATER), H2O, charge 0, SMILES [H]O[H]
- 12-oxo-20-dihydroxy-leukotriene B4 (MNXM33277; chebi:175707), C20H30O6, charge 0, SMILES O=C(O)CCC[C@@H](O)/C=C\C=C\C=C\C(=O)C/C=C\CCCCC(O)O

The same reaction in each source database:
- BiGG RE3021C (RE3021): H2O H2O + 12,20-dioxo-leukotriene B4 = 12-oxo-20-dihydroxy-leukotriene B4
- VMH RE3021C: 12-oxo-20-dihydroxy-leukotriene B4 => Water + 12,20-dioxo-leukotriene B4
